EC 3.1.3.16: protein-serine/threonine phosphatase (BRENDA) (part 14 of 30)
Reaction: [a protein]-serine/threonine phosphate + H2O = [a protein]-serine/threonine + phosphate

Inhibitors (-) (continued):
- regucalcin (has regulatory function in heart cytosol; the protein inhibits the enzyme in presence of EGTA or ethylene glycol and has a regulatory function for the enzyme independently of Ca2+); Rattus norvegicus [Ichikawa 2004]
- salubrinal (a small molecule drug that specifically inhibits translation by blocking the activity of elongation factor 2alpha (eIF2alpha) phosphatases, specifically CreP:PP1 and GADD34:PP1); Homo sapiens [Peti 2015]
- sanguinarine; Bos taurus, Homo sapiens [Zhang 2013]
- Sc3+; Lambdavirus lambda [Zhou 1993]
- small t antigen (small t antigen of DNA tumor virus SV40 inhibits the phosphatase activity of the PP2A core enzyme); Homo sapiens [Chen 2007]
- small t antigen of SV40 and polyomavirus (inhibits isozyme PP2A); Homo sapiens [Gallego 2005]
- small T antigen of SV40 virus (specifically inhibits PP2A holoenzymes with B55 or B56 regulatory subunits); Homo sapiens [Arnold 2006]
- Sodium diphosphate; Salmonella enterica [Lai 2005]
- Sodium fluoride; Salmonella enterica [Lai 2005]
- Sodium fluoride (30% inhibition at 100 mM, 18% at 10 mM); Escherichia coli [Rajagopalan 2018]
- Sodium fluoride (50 mM); Homo sapiens [Ryan 2009]
- sodium orthovanadate (1 mM completely inhibits activity); Mus musculus [Belakavadi 2007]
- Sodium phosphate; Salmonella enterica [Lai 2005]
- Sodium phosphate (87% inhibition at 5 mM, 96% at 10 mM); Escherichia coli [Rajagopalan 2018]
- sodium potassium tartrate; Pyrodictium abyssi [Mai 1998]
- Sodium vanadate; Homo sapiens [Zhao 2000]
- Sodium vanadate (a PTP inhibitor targeting the catalytic site pocket. Vanadate is anchored in the active site of Tk-PTP(form II), stabilized by electrostatic interaction with the guanidinium group of Arg109 and by its oxygen atom-mediated hydrogen bonds with the main chain amides of Met94, Gly95, Leu97, Gly98, and Arg99. The Tk-PTP(form II) P-loop is structurally similar to those of catalytically active DUSP proteins); Thermococcus kodakarensis [Yun 2018]
- spermine; Triticum aestivum [Polya 1988]
- succinyl-CoA; Bos taurus [Reed 1987]
- swine fever virus protein A238L (an African swine fever virus protein, inhibits the enzyme not by blocking its active site, but instead by binding to calcineurin substrate recognition grooves, which blocks calcineurin from binding and dephosphorylating its substrates. A238L binds calcineurin via both a PxIxIT sequence and an LxVP sequence, overview); Homo sapiens [Peti 2015]
- tacrolimus; Homo sapiens [Nagane 2010]
- tacrolimus (27-30% inhibition at 5 ng/ml, females and males); Homo sapiens [Tumlin 2009]
- tacrolimus (a calcineurin inhibitor, CN, with potent impact on the success of organ transplantation. The compound is nephrotoxic and can cause renal dysfunction, which is an independent risk factor for graft loss and mortality after kidney transplantation, mechanisms and involved factors, detailed overview); Homo sapiens [Baczkowska 2009]
- tacrolimus (a topical calcineurin inhibitor, treatment might bear high risk for skin cancer and lymphoma, overview); Homo sapiens [Thaci 2010]
- tacrolimus (an immunosuppressive drug. 89% inhibition in keratinocytes at 124 nM, 74% in fibroblasts, and 75% in melanocytes); Homo sapiens [Smit 2008]
- tacrolimus (calcineurin is the principal target of the immunosuppressive drugs, cyclosporin A and FK506/Tacrolimus, the binding of which physically prevents the recruitment of macromolecular substrates to the active site); Homo sapiens [Hoffman 2017]
- tacrolimus (i.e. FK506; i.e. FK506); Homo sapiens [Peti 2015]
- Tartrate (moderate inhibition of P11 at 2 mM; strong inhibition); Homo sapiens [Cheng 2001]
- tautomycin; Rattus norvegicus, Dictyostelium discoideum, Saccharomyces cerevisiae, Homo sapiens, Bos taurus [Sayed 1997, Andrioli 2003, Pilecki 2000, Cohen 2004, Plummer 2005, Golden 2008b, Rubiolo 2012, Zhang 2013, Peti 2013, Peti 2015, Hoffman 2017]
- tautomycin (IC50: 0.06 nM); Arabidopsis thaliana [Stubbs 2001]
- tautomycin (inhibitor of isozymes PP1 and PP2A); Homo sapiens [Wang 2008c]
- tautomycin (inhibits PP1 at 1 nM and PP2A at 10 nM); Xenopus laevis [Terry 2006]
- tautomycin (tautomycin preferentially binds PP1 over PP2A); Homo sapiens [Kelker 2009]
- tetramisole (strong inhibition at 2 mM); Homo sapiens [Cheng 2001]
- trifluoperazin (cocmplete inhibition at 0.001-0.002 mM); Rattus norvegicus [Ichikawa 2004]
- Trifluoperazine (inhibition of phosphatase PfPP2B); Plasmodium falciparum [Dobson 1999]
- Trifluorperazine (moderate inhibition; strong inhibition; strong inhibition at 0.1 mM); Homo sapiens [Cheng 2001]
- tris(2-carboxyethyl)-phosphine hydrochloride (phosphatase activity is decreased by 5 mM); Rattus norvegicus [Foley 2007]
- Tris-maleate buffer; Sus scrofa [Imaoka 1978]
- tungstate; Lambdavirus lambda, Rattus norvegicus [Zhou 1993, Haddy 1994]
- UDP (1.4 mM, 30°C, pH 7.5, 52% remaining activity with glycogen synthase D as substrate and 20% with phosphorylase a); Bos taurus [Nakai 1974]
- UMP (1.4 mM, 30°C, pH 7.5, 58% remaining activity with glycogen synthase D as substrate and 16% with phosphorylase a); Bos taurus [Nakai 1974]
- Urea; Glycine max [Lin 1980]
- UTP (1.4 mM, 30°C, pH 7.5, 44% remaining activity with glycogen synthase D as substrate and 21% with phosphorylase a); Bos taurus [Nakai 1974]
- V3+; Lambdavirus lambda [Zhou 1993]
- vanadate; Lambdavirus lambda, Psophocarpus tetragonolobus [Zhou 1993, Barik 1993, Ganguly 1999]
- vanadate (1 mM, complete inhibition); Haloferax volcanii [Oxenrider 1993]
- vanadate (at 1 mM inhibition to 60% of its activity); Homo sapiens [Cheng 2001]
- Yb3+; Lambdavirus lambda [Zhou 1993]
- Zn2+; Oryctolagus cuniculus, Glycine max, Lambdavirus lambda, Arabidopsis thaliana, Homo sapiens, Bos taurus, Pyrodictium abyssi [Ballou 1986, Lin 1980, Zhou 1993, Kutuzov 1998, Swiatek 2000, Zuo 2010, Mai 1998]
- Zn2+ (1 mM: 0% of enzyme activity); Saccharomyces cerevisiae [Zabrocki 2002]
- Zn2+ (5 mM, complete inhibition); Haloferax volcanii [Oxenrider 1993]
- Zn2+ (Mn2+-stimulated form); Oryctolagus cuniculus [Kramer 1987]
- Zn2+ (strong inhibition, the inhibition of PrpC activity by Zn2+ ions may be attributed to the destabilization of the native fold of the protein); Mycoplasmopsis synoviae [Menegatti 2015]
- ZnSO4 (1 mM, 91% inhibition); Saccharolobus solfataricus [Kennelly 1993]

Ki:
- 0.0009 mM for cyclic phosphopeptide c(MpSIpYVA) (at 30°C and pH 7.5); Homo sapiens [Yamaguchi 2006]
- 0.0029 mM for cyclic phosphopeptide c(MpSIpYV) (at 30°C and pH 7.5); Homo sapiens [Yamaguchi 2006]
- 0.0038 mM for 6-(3,4-dichloro-phenyl)-4-(N,N-dimethylaminoethylthio)-2-phenyl-pyrimidine; Homo sapiens [Erdmann 2010]
- 0.0074 mM for cyclic phosphopeptide c(MpSIpY) (at 30°C and pH 7.5); Homo sapiens [Yamaguchi 2006]
- 0.0252 mM for cyclic phosphopeptide c(MpSIpYVAT) (at 30°CC and pH 7.5); Homo sapiens [Yamaguchi 2006]
- 0.035 mM for cyclic phosphopeptide c(TDDEMpSIpYVAT) (at 30°C and pH 7.5); Homo sapiens [Yamaguchi 2006]

IC50:
- 0.00000001 mM for microcystin-LR (IC50: 0.01 nM); Arabidopsis thaliana [Stubbs 2001]
- 0.00000003 mM for okadaic acid (IC50: 0.03 nM); Zea mays [Dong 2001]
- 0.00000004 mM for nodularin (IC50: 0.04 nM); Arabidopsis thaliana [Stubbs 2001]
- 0.00000006 mM for tautomycin (IC50: 0.06 nM); Arabidopsis thaliana [Stubbs 2001]
- 0.00000009 mM for calyculin (IC50: 0.09 nM); Arabidopsis thaliana [Stubbs 2001]
- 0.00000009 mM for okadaic acid (catalytic 38-kDa subunit, in 100 mM Tris-HCl, pH 8.0, 1 mM dithiothreitol, 2 mM p-nitrophenyl phosphate, at 25°C); Tulipa gesneriana [Azad 2006]
- 0.0000001 mM for okadaic acid (IC50: 0.1 nM); Zea mays [Awotunde 2000]
- 0.0000001 mM for okadaic acid (pH and temperature not specified in the publication); Homo sapiens [Amsailale 2014]
- 0.00000011 mM for okadaic acid (holoenzyme, in 100 mM Tris-HCl, pH 8.0, 1 mM dithiothreitol, 2 mM p-nitrophenyl phosphate, at 25°C); Tulipa gesneriana [Azad 2006]
- 0.00000018 mM for okadaic acid (IC50: 0.18 nM); Zea mays [Awotunde 2000]
- 0.00000023 mM for okadaic acid (at pH 8.1 and 30°C); Homo sapiens [Rubiolo 2012]
- 0.0000004-0.0000013 mM for tacrolimus (in fibroblasts); Homo sapiens [Smit 2008]
- 0.00000041 mM for dinophysistoxin-2 (at pH 8.1 and 30°C); Homo sapiens [Rubiolo 2012]
- 0.0000005-0.000001 mM for Drosophila melanogaster protein phosphatase inhibitor-2 (IC50: 0.5-1 nM); Drosophila melanogaster [Szoor 2001]
- 0.00000065 mM for protein phosphatase inhibitor-2 (IC50: 0.65 nM); Arabidopsis thaliana [Stubbs 2001]
- 0.00000066 mM for okadaic acid (IC50: 0.66 nM); Homo sapiens [Swiatek 2000]
- 0.00000175 mM for neurabin-I (IC50 for the wild-type catalytic subunit PP1alpha is 1.75 nM); Homo sapiens [Gibbons 2005]
- 0.000002 mM for protein phosphatase inhibitor-2 (i.e. I-2, specific inhibition of PP1, contains a consensus RVxF motif sequence, IC50 for the wild-type catalytic subunit PP1alpha is 2 nM); Homo sapiens [Gibbons 2005]
- 0.000002-0.0000027 mM for cyclosporin A (in fibroblasts); Homo sapiens [Smit 2008]
- 0.000004 mM for okadaic acid (IC50: 4 nM); Plasmodium falciparum [Lindenthal 2002]
- 0.000006-0.0000201 mM for pimecrolimus (in fibroblasts); Homo sapiens [Smit 2008]
- 0.000007 mM for I-2 (pH 8.0, 25°C, recombinant catalytic domain of PPZ1, PPZ1cat); Candida albicans [Chen 2016b]
- 0.000012 mM for neurabin I (at 37°C, in 50 mM Tris-HCl, pH 7.5, 1 mg/ml bovine serum albumin, 1 mM MnCl2, and 0.1% beta-mercaptoethanol); Mus musculus [Hrabchak 2007]
- 0.00002 mM for okadaic acid (IC50: 20 nM); Arabidopsis thaliana [Stubbs 2001]
- 0.000025 mM for Protein phosphatase inhibitor-1 (i.e. I-1, specific inhibition of PP1, contains a consensus RVxF motif sequence, IC50 for the wild-type catalytic subunit PP1alpha is 25 nM); Homo sapiens [Gibbons 2005]
- 0.00003 mM for okadaic acid (protein phosphatase 1); Homo sapiens [Xie 2009]
- 0.00004 mM for okadaic acid (IC50: 40 nM); Drosophila melanogaster [Szoor 2001]
- 0.00006 mM for cantharidin (IC50: 60 nM); Arabidopsis thaliana [Stubbs 2001]
- 0.00009 mM for endothall (in 50 mM Tris-HCl (pH 7.4), temperature not specified in the publication); Mus musculus [Taira 2013]
- 0.00012 mM for okadaic acid (mutant enzyme CNA(1-42)-PP1(9-330)); Homo sapiens [Xie 2009]
- 0.000157 mM for okadaic acid (IC50 for the wild-type catalytic subunit PP1alpha is 157 nM); Homo sapiens [Gibbons 2005]
- 0.0002 mM for okadaic acid (IC50: 0.0002 mM); Saccharomyces cerevisiae [Zabrocki 2002]
- 0.0002 mM for small t antigen (using phosphorylase a as a substrate); Homo sapiens [Chen 2007]
- 0.000278 mM for I-2 (pH 8.0, 25°C, recombinant N-terminal IDP domain of PPZ1, PPZ1FL); Candida albicans [Chen 2016b]
- 0.0005 mM for endophilin B1t (at 37°C, in 50 mM Tris-HCl, pH 7.5, 1 mg/ml bovine serum albumin, 1 mM MnCl2, and 0.1% beta-mercaptoethanol); Mus musculus [Hrabchak 2007]
- 0.0005 mM for nodularin (IC50: 0.0005 mM); Saccharomyces cerevisiae [Zabrocki 2002]
- 0.0037 mM for cyclic phosphopeptide c(MpSIpYVA) (at 30°C and pH 7.5); Homo sapiens [Yamaguchi 2006]
- 0.005 mM for okadaic acid (protein phosphatase 2B); Homo sapiens [Xie 2009]
- 0.0081 mM for okadaic acid (IC50: 0.0081 mM); Solanum lycopersicum [de la Fuente van Bentem 2003]
- 0.0116 mM for cyclic phosphopeptide c(MpSIpYV) (at 30°C and pH 7.5); Homo sapiens [Yamaguchi 2006]
- 0.0165 mM for c(M-L-2-amino-4-phosphono-4,4-difluorobutanoate-IpYVA) (at 30°C and pH 7.5); Homo sapiens [Yamaguchi 2006]
- 0.022 mM for fostriecin (IC50: 0.022 mM); Arabidopsis thaliana [Stubbs 2001]
- 0.0294 mM for cyclic phosphopeptide c(MpSIpY) (at 30?C and pH 7.5); Homo sapiens [Yamaguchi 2006]
- 0.07 mM for diphosphate (IC50: 0.07 mM); Arabidopsis thaliana [Stubbs 2001]
- 0.0999 mM for cyclic phosphopeptide c(MpSIpYVAT) (at 30°C and pH 7.5); Homo sapiens [Yamaguchi 2006]
- 0.13 mM for cantharidin (IC50: 0.13 mM); Saccharomyces cerevisiae [Zabrocki 2002]
- 0.1384 mM for cyclic phosphopeptide c(TDDEMpSIpYVAT) (at 30°C and pH 7.5); Homo sapiens [Yamaguchi 2006]
- 0.21 mM for endothall (IC50: 0.21 mM); Saccharomyces cerevisiae [Zabrocki 2002]
- 2.1 mM for NaF (IC50: 2.1 mM); Arabidopsis thaliana [Stubbs 2001]
- 9.5 mM for phosphate (IC50: 9.5 mM); Arabidopsis thaliana [Stubbs 2001]

KM:
- Michaelis-Menten and Lineweaver-Burk kinetics; Streptococcus pyogenes serotype M1, Streptococcus pyogenes serotype M28 [Kant 2015]
- Michaelis-Menten kinetics, steady-state kinetics, thermodynamics and isothermal titration calorimetry; Mycoplasmopsis synoviae [Menegatti 2015]
- alpha-casein: 7 mg/ml, histone IIA: 2.7 mg/ml; Saccharomyces cerevisiae [Pilecki 2000]
- kinetic isotope effects. The active form of the substrate is the dianion; Homo sapiens [Hengge 2015]
- kinetics with glycogen synthase D, phosphorylase a, and histone in presence of no, 10, 35, and 100 mM MgCl2, expressed as concentrations of [32P] phosphate; Bos taurus [Nakai 1974]
- steady-state kinetics, determination of dephosphorylation site-specific kinetic parameters for substrates p38alpha and UNG2, steady-state kinetics for wild-type and mutant p38alpha proteins, overview; Homo sapiens [Yamaguchi 2005]
- very high Km for RRLIEDAEY(P)AARG above accurate detection range; Salmonella enterica [Lai 2005]
- 0.00015 mM for phosphocasein; Rattus norvegicus [Haddy 1994]
- 0.00044 mM for phosphoserine-casein (pH 7.5, 37°, recombinant SynPPM3); Synechocystis sp. [Li 2005]
- 0.00045 mM for phosphoserine-myelin basic protein (pH 7.5, 37°, recombinant SynPPM3); Synechocystis sp. [Li 2005]
- 0.00063 mM for DLDVPIPGRFDRRVSVAAE; Hymenolepis microstoma [Roberts 1997]
- 0.0009 mM for FYDEEVDEMY(P)REAPIDKKGNFNY(P)VEFTR; Bos taurus [Blumenthal 1985]
- 0.001-0.003 mM for microtubulin (tau-factor); Rattus norvegicus [Miyamoto 1986]
- 0.0015-0.0095 mM for myosin light chain; Meleagris gallopavo [Pato 1985]
- 0.0017 mM for phosphoserine-RCML (pH 7.5, 37°, recombinant SynPPP1); Synechocystis sp. [Li 2005]
- 0.0019 mM for phosphocasein; Rattus norvegicus [Oh 1997]
- 0.002 mM for phosphocasein; Triticum aestivum [Polya 1988]
- 0.0023 mM for phosphohistone; Rattus norvegicus [Oh 1997]
- 0.0025 mM for DLDVPIPGRFDRRVY(P)VAAE; Bos taurus [Blumenthal 1985]
- 0.0026 mM for tyrosine-phosphorylated myelin basic protein (pH 8.0, recombinant His-tagged enzyme); Salmonella enterica [Lai 2005]
- 0.0027 mM for 80S-ribosome (30°C, pH 7.2); Saccharomyces cerevisiae [Pilecki 2000]
- 0.00276 mM for 4-nitrophenyl phosphate; Homo sapiens [Kelker 2009]
- 0.004 mM for phosphohistone H1; Glycine max [Lin 1980]
- 0.004 mM for phosphorylase a (presence of Mn2+); Oryctolagus cuniculus [Paris 1984]
- 0.0059 mM for heavy meromyosin; Meleagris gallopavo [Pato 1985]
- 0.0061 mM for DRVY(P)IHPFHL; Bos taurus [Blumenthal 1985]
- 0.0063 mM for phosphoserine-myelin basic protein (pH 7.5, 37°, recombinant SynPPM3); Synechocystis sp. [Li 2005]
- 0.01 mM for phosphorylated myosin light chain peptide (30°C, AC-R2); Bos taurus [Price 2000]
- 0.0138 mM for DLDVPIPGRFDRRVSVAAE; Hymenolepis diminuta [Roberts 1997]
- 0.0189 mM for ENDpYINASL (25°C, pH 7); chicken anemia virus [Peters 2002]
- 0.019 mM for serine/threonine-phosphorylated myelin basic protein (pH 8.0, recombinant His-tagged enzyme); Salmonella enterica [Lai 2005]
- 0.02 mM for phosphorylated myosin light chain peptide (30°C, AC dimer); Bos taurus [Price 2000]
- 0.021 mM for phosphorylase a (absence of Mn2+); Oryctolagus cuniculus [Paris 1984]
- 0.022 mM for phosphoserine-myelin basic protein (pH 7.5, 37°, recombinant SynPPP1); Synechocystis sp. [Li 2005]
- 0.023 mM for 6,8-difluoro-4-methylumbelliferyl phosphate (pH 5.0, 60°C, mutant E132A); Thermococcus kodakarensis [Yun 2018]
- 0.023 mM for [alpha-casein]-serine/threonine phosphate (pH 9.0, 30°C, recombinant wild-type enzyme); Mycoplasmopsis synoviae [Menegatti 2015]
- 0.023 mM for DLDVPIPGRFDRRVY(P)VAAE; Bos taurus [Blumenthal 1985]
- 0.023 mM for NFEDHpSAPPSP (at pH 7.5 and, temperature not specified in the publication); Homo sapiens [Wilkins 2014]
- 0.025 mM for cAMP dependent protein kinase; Bos taurus [Blumenthal 1985]
- 0.026 mM for DLDVPIPGRFDRRVS(P)VAAE; Bos taurus [Blumenthal 1985]
- 0.026 mM for HSAPPpSPEEKD (at pH 7.5 and, temperature not specified in the publication); Homo sapiens [Wilkins 2014]
- 0.0274 mM for 6,8-difluoro-4-methylumbelliferyl phosphate (pH 5.0, 60°C, mutant D63A); Thermococcus kodakarensis [Yun 2018]
- 0.028 mM for WHLADpSPAVNG (at pH 7.5 and, temperature not specified in the publication); Homo sapiens [Wilkins 2014]
- 0.036 mM for ERK5 (pH 7.5, 30°C, recombinant His-tagged Wip1 catalytic subunit); Homo sapiens [Yamaguchi 2005]
- 0.05 mM for ESEMEpTPSAIN (at pH 7.5 and, temperature not specified in the publication); Homo sapiens [Wilkins 2014]
- 0.0536 mM for RRA(pT)VA (pH 6.5, 70°C); Sulfolobus acidocaldarius [Reimann 2013]
- 0.058 mM for phosphohistone; Oryctolagus cuniculus [Paris 1984]
- 0.058 mM for RRApTVA (30°C, pH 7.5, D88n); Homo sapiens [Myles 2001]
- 0.065 mM for NPCTEpTFTGTL (at pH 7.5 and, temperature not specified in the publication); Homo sapiens [Wilkins 2014]
- 0.0658 mM for 6,8-difluoro-4-methylumbelliferyl phosphate (pH 5.0, 20°C, mutant E132A); Thermococcus kodakarensis [Yun 2018]
- 0.0666 mM for 6,8-difluoro-4-methylumbelliferyl phosphate (pH 5.0, 20°C, mutant D63A); Thermococcus kodakarensis [Yun 2018]
- 0.067 mM for FLRT(P)SCG; Homo sapiens [Marley 1996]
- 0.0682 mM for 6,8-difluoro-4-methylumbelliferyl phosphate (pH 5.0, 20°C, mutant G95A); Thermococcus kodakarensis [Yun 2018]
- 0.072 mM for DDApTVA (at pH 7.5 and, temperature not specified in the publication); Homo sapiens [Wilkins 2014]
- 0.0723 mM for phosphohistone; Homo sapiens [Nagase 1997]
- 0.076 mM for RRApTVA (25°C, pH 7); chicken anemia virus [Peters 2002]
- 0.096 mM for FLRTT(P)CG; Homo sapiens [Marley 1996]
- 0.098 mM for PVARTpSPLQTP (at pH 7.5 and, temperature not specified in the publication); Homo sapiens [Wilkins 2014]
- 0.106 mM for 6,8-difluoro-4-methylumbelliferyl phosphate (pH 5.0, 60°C, mutant G95A); Thermococcus kodakarensis [Yun 2018]
- 0.11 mM for phosphorylated myosin light chain peptide (30°C, C-subunit); Bos taurus [Price 2000]
- 0.113 mM for ENDpTINASL (at pH 7.5 and, temperature not specified in the publication); Homo sapiens [Wilkins 2014]
- 0.114 mM for ASQEPpSPAASA (at pH 7.5 and, temperature not specified in the publication); Homo sapiens [Wilkins 2014]
- 0.13 mM for PIPGRFDRRVS(P)VAAE; Bos taurus [Blumenthal 1985]
- 0.13 mM for RRAT(P)VA (pH 9.5, recombinant His-tagged enzyme); Salmonella enterica [Lai 2005]
- 0.135 mM for 6,8-difluoro-4-methylumbelliferyl phosphate (pH 5.0, 60°C, mutant Q136A); Thermococcus kodakarensis [Yun 2018]
- 0.15 mM for 6,8-difluoro-4-methylumbelliferyl phosphate (pH 5.0, 60°C, mutant E132Q); Thermococcus kodakarensis [Yun 2018]
- 0.152 mM for RAT(P)VA; Homo sapiens [Marley 1996]
- 0.206 mM for AAApTVA (at pH 7.5 and, temperature not specified in the publication); Homo sapiens [Wilkins 2014]
- 0.213 mM for FDRRVS(P)VAAE; Bos taurus [Blumenthal 1985]
- 0.223 mM for 6,8-difluoro-4-methylumbelliferyl phosphate (pH 5.0, 60°C, mutant D63N/E132A); Thermococcus kodakarensis [Yun 2018]
- 0.237 mM for YLRSIpSLPVPV (at pH 7.5 and, temperature not specified in the publication); Homo sapiens [Wilkins 2014]
- 0.24 mM for RRAS(P)VA (pH 9.5, recombinant His-tagged enzyme); Salmonella enterica [Lai 2005]
- 0.251 mM for 6,8-difluoro-4-methylumbelliferyl phosphate (pH 5.0, 60°C, mutant E132L); Thermococcus kodakarensis [Yun 2018]
- 0.252 mM for 6,8-difluoro-4-methylumbelliferyl phosphate (pH 5.0, 60°C, mutant D63N); Thermococcus kodakarensis [Yun 2018]
- 0.258 mM for 6,8-difluoro-4-methylumbelliferyl phosphate (pH 5.0, 60°C, mutant R124E); Thermococcus kodakarensis [Yun 2018]
- 0.276 mM for 6,8-difluoro-4-methylumbelliferyl phosphate (pH 5.0, 60°C, wild-type enzyme); Thermococcus kodakarensis [Yun 2018]
- 0.301 mM for 6,8-difluoro-4-methylumbelliferyl phosphate (pH 5.0, 60°C, mutant R124A); Thermococcus kodakarensis [Yun 2018]
- 0.307 mM for 6,8-difluoro-4-methylumbelliferyl phosphate (pH 5.0, 20°C, mutant E132Q); Thermococcus kodakarensis [Yun 2018]

References:
[Ballou 1986] Ballou, L.M.; Fischer, E.H. Phosphoprotein phosphatases (1986), The Enzymes, 3rd Ed. (Boyer, P. D. , ed.), 17, 311-361.
[Paris 1984] Paris, H.; Ganapathi, M.K.; Silberman, S.R.; Aylward, J.H.; Lee, E.Y.C. Isolation and characterization of a high molecular weight protein phosphatase from rabbit skeletal muscle (1984), J. Biol. Chem., 259, 7510-7518.
[Blumenthal 1985] Blumenthal, D.K.; Chan, C.P.; Takio, K.; Gallis, B.; Hansen, R.S.; Krebs, E.G. Substrate specificity of calmodulin-dependent protein phosphatases (1985), Adv. Protein Phosphatases, 1, 163-174.
[Pato 1985] Pato, M.D. Properties of the smooth muscle phosphatase from turkey gizzard (1985), Adv. Protein Phosphatases, 1, 367-382.
[Miyamoto 1986] Miyamoto, E.; Goto, S.; Yamamoto, H.; Fukuyama, K.; Matsukado, Y. Endogenous substrates and distribution of calcineurin in rat brain (1986), Adv. Protein Phosphatases, 3, 187-200.
[Reed 1987] Reed, L.J.; Damuni, Z. Mitochondrial protein phosphatases (1987), Adv. Protein Phosphatases, 4, 59-76.
[Kramer 1987] Kramer, G.; Chen, S.C.; Wollny, E.; Hardesty, B. Characterization of a high molecular weight phosphatase from rabbit reticulocytes (1987), Adv. Protein Phosphatases, 4, 269-292.
[Polya 1988] Polya, G.M.; Haritou, M. Purification and characterization of two wheat-embryo protein phosphatases (1988), Biochem. J., 251, 357-363.
[Lin 1980] Lin, P.P.C Phosphoprotein phosphatase of soybean hypocotyls. Purification, properties, and substrate specificities (1980), Plant Physiol., 66, 368-374.
[Imaoka 1978] Imaoka, T.; Imazu, M.; Ishida, N.; Takeda, M. Comparison of two forms of pig heart phosphoprotein phosphatase (1978), Biochim. Biophys. Acta, 523, 109-120.
[Zhou 1993] Zhou, S.; Clemens, J.C.; Hakes, D.J.; Barford, D.; Dixon, J.E. Expression, purification, crystallization, and biochemical characterization of a recombinant protein phosphatase (1993), J. Biol. Chem., 268, 17754-17761.
[Barik 1993] Barik, S. Expression and biochemical properties of a protein serine/threonine phosphatase encoded by bacteriophage lambda (1993), Proc. Natl. Acad. Sci. USA, 90, 10633-10637.
[Haddy 1994] Haddy, A.; Rusnak, F. Overexpression and characterization of a recombinant form of rat calcineurin A (1994), Biochem. Biophys. Res. Commun., 200, 1221-1229.
[Marley 1996] Marley, A.E.; Sullivan, J.E.; Carling, D.; Abbott, W.M.; Smith, G.J.; Taylor, I.W.F.; Carey, F.; Beri, R.K. Biochemical characterization and deletion analysis of recombinant human protein phosphatase 2C (1996), Biochem. J., 320, 801-806.
[Roberts 1997] Roberts, H.C.; Sternberg, J.M.; Chappell, L.H. Characterization of calcineurin from Hymenolepis microstoma and H. diminuta and its interaction with cyclosporin A (1997), Parasitology, 114, 279-283.
[Nagase 1997] Nagase, T.; Murakami, T.; Nozaki, H.; Inoue, R.; Nishito, Y.; Tanabe, O.; Usui, H.; Takeda, M. Tissue and subcellular distributions, and characterization of rat brain protein phosphatase 2A containing a 72-kDa delta/B subunit (1997), J. Biochem., 122, 178-187.
[Oh 1997] Oh, J.S.; Hwang, I.S.; Choi, M.U. Purification and characterization of protein phosphatase 2C from rat liver (1997), J. Biochem. Mol. Biol., 30, 222-228.
[Sayed 1997] Sayed, S.B.; Whitehouse, B.J.; Jones, P.M. Phosphoserine/threonine phosphatases in the rat adrenal cortex: a role in the control of steroidogenesis? (1997), J. Endocrinol., 154, 449-458.
[Kutuzov 1998] Kutuzov, M.A.; Evans, D.E.; Andreeva, A.V. Expression and characterization of PP7, a novel plant protein Ser/Thr phosphatase distantly related to RdgC/PPEF and PP5 (1998), FEBS Lett., 440, 147-152.
[Ganguly 1999] Ganguly, S.; Singh, M. Purification and characterization of a protein phosphatase from winged bean (1999), Phytochemistry, 52, 239-246.
[Dobson 1999] Dobson, S.; May, T.; Berriman, M.; Del Vecchio, C.; Fairlamb, A.H.; Chakrabarti, D.; Barik, S. Characterization of protein Ser/Thr phosphatases of the malaria parasite, Plasmodium falciparum: inhibition of the parasitic calcineurin by cyclophilin-cyclosporin complex (1999), Mol. Biochem. Parasitol., 99, 167-181.
[Szoor 2001] Szoor, B.; Gross, S.; Alphey, L. Biochemical characterization of recombinant Drosophila type 1 serine/threonine protein phosphatase (PP1c) produced in Pichia pastoris (2001), Arch. Biochem. Biophys., 396, 213-218.
[Zhao 2000] Zhao, R.; Qi, Y.; Zhao, Z.J. FYVE-DSP1, a dual-specificity protein phosphatase containing an FYVE domain (2000), Biochem. Biophys. Res. Commun., 270, 222-229.
[Myles 2001] Myles, T.; Schmidt, K.; Evans, D.R.H.; Cron, P.; Hemmings, B.A. Active-site mutations impairing the catalytic function of the catalytic subunit of human protein phosphatase 2A permit baculovirus-mediated overexpression in insect cells (2001), Biochem. J., 357, 225-232.
[Andrioli 2003] Andrioli, L.P.; Zaini, P.A.; Viviani, W.; Da Silva, A.M. Dictyostelium discoideum protein phosphatase-1 catalytic subunit exhibits distinct biochemical properties (2003), Biochem. J., 373, 703-711.
[Price 2000] Price, N.E.; Mumby, M.C. Effects of regulatory subunits on the kinetics of protein phosphatase 2A (2000), Biochemistry, 39, 11312-11318.
[Awotunde 2000] Awotunde, O.S.; Sugajska, E.; Zolnierowicz, S.; Muszynska, G. Characterisation of two protein phosphatase 2A holoenzymes from maize seedlings (2000), Biochim. Biophys. Acta, 1480, 65-76.
[Stubbs 2001] Stubbs, M.D.; Tran, H.T.; Atwell, A.J.; Smith, C.S.; Olson, D.; Moorhead, G.B. Purification and properties of Arabidopsis thaliana type 1 protein phosphatase (PP1) (2001), Biochim. Biophys. Acta, 1550, 52-63.
[Swiatek 2000] Swiatek, W.; Sugajska, E.; Lankiewicz, L.; Hemmings, B.A.; Zolnierowicz, S. Biochemical characterization of recombinant subunits of type 2A protein phosphatase overexpressed in Pichia pastoris (2000), Eur. J. Biochem., 267, 5209-5216.
[Zabrocki 2002] Zabrocki, P.; Swiatek, W.; Sugajska, E.; Thevelein, J.M.; Wera, S.; Zolnierowicz, S. The Saccharomyces cerevisiae type 2A protein phosphatase Pph22p is biochemically different from mammalian PP2A (2002), Eur. J. Biochem., 269, 3372-3382.
[Pilecki 2000] Pilecki, M.; Grzyb, A.; Zien, P.; Sekula, O.; Szyszka, R. Yeast protein phosphatase active with acidic ribosomal proteins (2000), J. Basic Microbiol., 40, 251-260.
[Nakai 1974] Nakai, C.; Thomas, J.A. Properties of a phosphoprotein phosphatase from bovine heart with activity on glycogen synthase, phosphorylase, and histone (1974), J. Biol. Chem., 249, 6459-6467.
[Peters 2002] Peters, M.A.; Jackson, D.C.; Crabb, B.S.; Browning, G.F. Chicken anemia virus VP2 is a novel dual specificity protein phosphatase (2002), J. Biol. Chem., 277, 39566-39573.
[Lindenthal 2002] Lindenthal, C.; Klinkert, M.Q. Identification and biochemical characterisation of a protein phosphatase 5 homologue from Plasmodium falciparum (2002), Mol. Biochem. Parasitol., 120, 257-268.
[Cheng 2001] Cheng, L.Y.; Wang, J.Z.; Gong, C.X.; Pei, J.J.; Zaidi, T.; Grundke-Iqbal, I.; Iqbal, K. Multiple forms of phosphatase from human brain: isolation and partial characterization of affi-gel blue nonbinding phosphatase activities (2001), Neurochem. Res., 26, 425-438.
[de la Fuente van Bentem 2003] de la Fuente van Bentem, S.; Vossen, J.H.; Vermeer, J.E.; de Vroomen, M.J.; Gadella, T.W., Jr.; Haring, M.A.; Cornelissen, B.J. The subcellular localization of plant protein phosphatase 5 isoforms is determined by alternative splicing (2003), Plant Physiol., 133, 702-712.
[Dong 2001] Dong, L.; Ermolova, N.V.; Chollet, R. Partial purification and biochemical characterization of a heteromeric protein phosphatase 2A holoenzyme from maize (Zea mays L.) leaves that dephosphorylates C4 phosophoenolpyruvate carboxylase (2001), Planta, 213, 379-389.
[Cohen 2004] Cohen, P.T.W Overview of protein serine/threonine phosphatases (2004), Topics in Current Genetics (Arino, J. , Alexander, D. R. Eds. ) Springer, 5, 1-20.
[Plummer 2005] Plummer, G.; Perreault, K.R.; Holmes, C.F.; Posse De Chaves, E.I. Activation of serine/threonine protein phosphatase-1 is required for ceramide-induced survival of sympathetic neurons (2005), Biochem. J., 385, 685-693.
[Yamaguchi 2005] Yamaguchi, H.; Minopoli, G.; Demidov, O.N.; Chatterjee, D.K.; Anderson, C.W.; Durell, S.R.; Appella, E. Substrate specificity of the human protein phosphatase 2Cdelta, Wip1 (2005), Biochemistry, 44, 5285-5294.
[Gallego 2005] Gallego, M.; Virshup, D.M. Protein serine/threonine phosphatases: life, death, and sleeping (2005), Curr. Opin. Cell Biol., 17, 197-202.
[Ichikawa 2004] Ichikawa, E.; Tsurusaki, Y.; Yamaguchi, M. Suppressive effect of regucalcin on protein phosphatase activity in the heart cytosol of normal and regucalcin transgenic rats (2004), Int. J. Mol. Med., 13, 289-293.
[Li 2005] Li, R.; Potters, M.B.; Shi, L.; Kennelly, P.J. The protein phosphatases of Synechocystis sp. strain PCC 6803: open reading frames sll1033 and sll1387 encode enzymes that exhibit both protein-serine and protein-tyrosine phosphatase activity in vitro (2005), J. Bacteriol., 187, 5877-5884.
[Gibbons 2005] Gibbons, J.A.; Weiser, D.C.; Shenolikar, S. Importance of a surface hydrophobic pocket on protein phosphatase-1 catalytic subunit in recognizing cellular regulators (2005), J. Biol. Chem., 280, 15903-15911.
[Lai 2005] Lai, S.M.; Le Moual, H. PrpZ, a Salmonella enterica serovar typhi serine/threonine protein phosphatase 2C with dual substrate specificity (2005), Microbiology, 151, 1159-1167.
[Arnold 2006] Arnold, H.K.; Sears, R.C. Protein phosphatase 2A regulatory subunit B56alpha associates with c-myc and negatively regulates c-myc accumulation (2006), Mol. Cell. Biol., 26, 2832-2844.
[Yamaguchi 2006] Yamaguchi, H.; Durell, S.R.; Feng, H.; Bai, Y.; Anderson, C.W.; Appella, E. Development of a substrate-based cyclic phosphopeptide inhibitor of protein phosphatase 2Cdelta, Wip1 (2006), Biochemistry, 45, 13193-13202.
[Hrabchak 2007] Hrabchak, C.; Henderson, H.; Varmuza, S. A testis specific isoform of endophilin B1, endophilin B1t, interacts specifically with protein phosphatase-1c gamma2 in mouse testis and is abnormally expressed in PP1c gamma null mice (2007), Biochemistry, 46, 4635-4644.
[Belakavadi 2007] Belakavadi, M.; Prabhakar, B.T.; Salimath, B.P. Purification and characterization of butyrate-induced protein phosphatase involved in apoptosis of Ehrlich ascites tumor cells (2007), Biochim. Biophys. Acta, 1770, 39-47.
[Terry 2006] Terry, M.; Walker, D.D.; Ferrari, M.B. Protein phosphatase activity is necessary for myofibrillogenesis (2006), Cell Biochem. Biophys., 45, 265-278.
[Azad 2006] Azad, M.A.; Sawa, Y.; Ishikawa, T.; Shibata, H. Purification and characterization of protein phosphatase 2A from petals of the tulip Tulipa gesnerina (2006), J. Biochem. Mol. Biol., 39, 671-676.
[Chen 2007] Chen, Y.; Xu, Y.; Bao, Q.; Xing, Y.; Li, Z.; Lin, Z.; Stock, J.B.; Jeffrey, P.D.; Shi, Y. Structural and biochemical insights into the regulation of protein phosphatase 2A by small t antigen of SV40 (2007), Nat. Struct. Mol. Biol., 14, 527-534.
[Foley 2007] Foley, T.D.; Petro, L.A.; Stredny, C.M.; Coppa, T.M. Oxidative inhibition of protein phosphatase 2A activity: role of catalytic subunit disulfides (2007), Neurochem. Res., 32, 1957-1964.
[Golden 2008b] Golden, T.; Swingle, M.; Honkanen, R.E. The role of serine/threonine protein phosphatase type 5 (PP5) in the regulation of stress-induced signaling networks and cancer (2008), Cancer Metastasis Rev., 27, 169-178.
[Xie 2009] Xie, X.J.; Huang, W.; Xue, C.Z.; Wei, Q. The nonconserved N-terminus of protein phosphatase 2B confers its properties to protein phosphatase 1 (2009), IUBMB Life, 61, 178-183.
[Kelker 2009] Kelker, M.S.; Page, R.; Peti, W. Crystal structures of protein phosphatase-1 bound to nodularin-R and tautomycin: a novel scaffold for structure-based drug design of serine/threonine phosphatase inhibitors (2009), J. Mol. Biol., 385, 11-21.
[Wang 2008c] Wang, B.; Zhang, P.; Wei, Q. Recent progress on the structure of Ser/Thr protein phosphatases (2008), Sci. China C Life Sci., 51, 487-494.
[Ryan 2009] Ryan, K.; Khleborodova, A.; Pan, J.; Ryan, X.P. Small molecule activators of pre-mRNA 3 cleavage (2009), RNA, 15, 483-492.
[Thaci 2010] Thaci, D.; Salgo, R. Malignancy concerns of topical calcineurin inhibitors for atopic dermatitis: facts and controversies (2010), Clin. Dermatol., 28, 52-56.
[Erdmann 2010] Erdmann, F.; Weiwad, M.; Kilka, S.; Karanik, M.; Paetzel, M.; Baumgrass, R.; Liebscher, J.; Fischer, G. The novel calcineurin inhibitor CN585 has potent immunosuppressive properties in stimulated human T cells (2010), J. Biol. Chem., 285, 1888-1898.
[Smit 2008] Smit, N.P.; Van Rossum, H.H.; Romijn, F.P.; Sellar, K.J.; Breetveld, M.; Gibbs, S.; Van Pelt, J. Calcineurin activity and inhibition in skin and (epi)dermal cell cultures (2008), J. Invest. Dermatol., 128, 1686-1690.
[Tumlin 2009] Tumlin, J.A.; Roberts, B.R.; Kokko, K.E.; El Minshawy, O.; Gooch, J.L. T-cell receptor-stimulated calcineurin activity is inhibited in isolated T cells from transplant patients (2009), J. Pharmacol. Exp. Ther., 330, 602-607.
[Zuo 2010] Zuo, Y.; Selvakumar, P.; Sharma, R.K. Molecular cloning and biochemical characterization of bovine retina calcineurin (2010), Mol. Cell. Biochem., 333, 73-82.
[Nagane 2010] Nagane, Y.; Suzuki, S.; Suzuki, N.; Utsugisawa, K. Factors associated with response to calcineurin inhibitors in myasthenia gravis (2010), Muscle Nerve, 41, 212-218.
[Baczkowska 2009] Baczkowska, T.; Durlik, M. Calcineurin inhibitor sparing immunosuppressive regimens in kidney allograft recipients (2009), Pol. Arch. Med. Wewn., 119, 318-325.
[Kennelly 1993] Kennelly, P.J.; Oxenrider, K.A.; Leng, J.; Cantwell, J.S.; Zhao, N. Identification of a serine/threonine-specific protein phosphatase from the archaebacterium Sulfolobus solfataricus (1993), J. Biol. Chem., 268, 6505-6510.
[Oxenrider 1993] Oxenrider, K.A.; Kennelly, P.J. A protein-serine phosphatase from the halophilic archaeon Haloferax volcanii (1993), Biochem. Biophys. Res. Commun., 194, 1330-1335.
[Reimann 2013] Reimann, J.; Esser, D.; Orell, A.; Amman, F.; Pham, T.K.; Noirel, J.; Lindas A.C.; Bernander, R.; Wright, P.C.; Siebers, B.; Albers, S.V. Archaeal signal transduction: impact of protein phosphatase deletions on cell size, motility, and energy metabolism in Sulfolobus acidocaldarius (2013), Mol. Cell. Proteomics, 12, 3908-3923.
[Mai 1998] Mai, B.; Frey, G.; Swanson, R.V.; Mathur, E.J.; Stetter, K.O. Molecular cloning and functional expression of a protein-serine/threonine phosphatase from the hyperthermophilic archaeon Pyrodictium abyssi TAG11 (1998), J. Bacteriol., 180, 4030-4035.
[Rubiolo 2012] Rubiolo, J.A.; Lopez-Alonso, H.; Alfonso, A.; Vega, F.V.; Vieytes, M.R.; Botana, L.M. Characterization and activity determination of the human protein phosphatase 2A catalytic subunit alpha expressed in insect larvae (2012), Appl. Biochem. Biotechnol., 167, 918-928.
[Zhang 2013] Zhang, M.; Yogesha, S.D.; Mayfield, J.E.; Gill, G.N.; Zhang, Y. Viewing serine/threonine protein phosphatases through the eyes of drug designers (2013), FEBS J., 280, 4739-4760.
[Peti 2013] Peti, W.; Nairn, A.C.; Page, R. Structural basis for protein phosphatase 1 regulation and specificity (2013), FEBS J., 280, 596-611.
[Amsailale 2014] Amsailale, R.; Beyaert, M.; Smal, C.; Janssens, V.; Van Den Neste, E.; Bontemps, F. Protein phosphatase 2A regulates deoxycytidine kinase activity via Ser-74 dephosphorylation (2014), FEBS Lett., 588, 727-732.
[Taira 2013] Taira, J.; Kida, Y.; Kuwano, K.; Higashimoto, Y. Protein phosphatase 2A dephosphorylates phosphoserines in nucleocytoplasmic shuttling and secretion of high mobility group box 1 (2013), J. Biochem., 154, 299-308.
[Wilkins 2014] Wilkins, J.; McConnell, C.; Tipton, P.; Hannink, M. A conserved motif mediates both multimer formation and allosteric activation of phosphoglycerate mutase 5 (2014), J. Biol. Chem., 289, 25137-25148 .
[Hengge 2015] Hengge, A.C. Kinetic isotope effects in the characterization of catalysis by protein tyrosine phosphatases (2015), Biochim. Biophys. Acta, 1854, 1768-1775 .
[Peti 2015] Peti, W.; Page, R. Strategies to make protein serine/threonine (PP1, calcineurin) and tyrosine phosphatases (PTP1B) druggable Achieving specificity by targeting substrate and regulatory protein interaction sites (2015), Bioorg. Med. Chem., 23, 2781-2785 .
[Rajagopalan 2018] Rajagopalan, K.; Dworkin, J. Identification and biochemical characterization of a novel protein phosphatase 2C-like Ser/Thr phosphatase in Escherichia coli (2018), J. Bacteriol., 200, e00225-18 .
[Menegatti 2015] Menegatti, A.C.O.; Vernal, J.; Terenzi, H. The unique serine/threonine phosphatase from the minimal bacterium Mycoplasma synoviae biochemical characterization and metal dependence (2015), J. Biol. Inorg. Chem., 20, 61-75 .
[Chen 2016b] Chen, E.; Choy, M.S.; Petrenyi, K.; Konya, Z.; Erdoedi, F.; Dombradi, V.; Peti, W.; Page, R. Molecular insights into the fungus-specific serine/threonine protein phosphatase Z1 in Candida albicans (2016), mBio, 7, e00872-16 .
[Hoffman 2017] Hoffman, A.; Taleski, G.; Sontag, E. The protein serine/threonine phosphatases PP2A, PP1 and calcineurin A triple threat in the regulation of the neuronal cytoskeleton (2017), Mol. Cell. Neurosci., 84, 119-131 .
[Kant 2015] Kant, S.; Agarwal, S.; Pancholi, P.; Pancholi, V. The Streptococcus pyogenes orphan protein tyrosine phosphatase, SP-PTP, possesses dual specificity and essential virulence regulatory functions (2015), Mol. Microbiol., 97, 515-540 .
[Yun 2018] Yun, H.Y.; Lee, J.; Kim, H.; Ryu, H.; Shin, H.C.; Oh, B.H.; Ku, B.; Kim, S.J. Structural study reveals the temperature-dependent conformational flexibility of Tk-PTP, a protein tyrosine phosphatase from Thermococcus kodakaraensis KOD1 (2018), PLoS ONE, 13, e0197635 .